cholesterol degradation to androstenedione III (anaerobic) (MetaCyc pathway; reactions matched in BKMS-react)

1. cholest-4-en-3-one + acceptor + H2O = 25-hydroxycholest-4-en-3-one + reduced acceptor
   enzyme: steroid C-25 hydroxylase (EC 1.17.99.10)
   note: natural substrates, generic
   ids: MetaCyc RXN-21430; BRENDA BR53183
2. 5-Cholesten-3-one = 4-Cholesten-3-one
   enzyme: steroid DELTA-isomerase (EC 5.3.3.1) [Homo sapiens HSD3B1, HSD3B2; Mus musculus Hsd3b1, Hsd3b2, Hsd3b3, Hsd3b6]
   note: natural substrates
   ids: MetaCyc RXN-12694; BRENDA BS1075
3. cholesterol + NAD+ = cholest-5-en-3-one + NADH
   enzyme: 3beta-hydroxy-DELTA5-steroid dehydrogenase (EC 1.1.1.145) [Homo sapiens HSD3B1, HSD3B2; Mus musculus Hsd3b1, Hsd3b2, Hsd3b3, Hsd3b6]
   note: natural substrates
   ids: MetaCyc RXN-12693; BRENDA BS396694
4. (25S)-3-oxocholest-4-en-26-oyl-CoA + oxidized electron carrier = 3-oxocholest-4,24-dien-26-oyl-CoA + reduced two electron carrier
   enzyme:  (EC 1.3.99)
   note: natural substrates, generic
   ids: MetaCyc RXN-12703
5. (25S)-3-oxocholest-4-en-26-oyl-CoA = (25R)-3-oxocholest-4-en-26-oyl-CoA
   enzyme: alpha-methylacyl-CoA racemase (EC 5.1.99.4) [Homo sapiens AMACR; Mus musculus Amacr]
   note: natural substrates
   ids: MetaCyc RXN-17645
6. 3-oxochol-4-en-24-oyl-CoA + oxidized electron carrier = 3-oxochol-4,22-dien-24-oyl-CoA + reduced two electron carrier
   enzyme:  (EC 1.3.99)
   note: natural substrates, generic
   ids: MetaCyc RXN-12707
7. 3-oxo-23,24-bisnorchol-4-en-22-oyl-CoA + oxidized electron carrier = 3-oxo-23,24-bisnorchol-4,17(20)-dien-22-oyl-CoA + reduced two electron carrier
   enzyme:  (EC 1.3.99)
   note: natural substrates, generic
   ids: MetaCyc RXN-12743
8. (25R)-26-hydroxycholest-4-en-3-one + oxidized electron carrier = (25R)-26-oxocholest-4-en-3-one + reduced two electron carrier
   enzyme: no enzyme assigned
   note: natural substrates, generic
   ids: MetaCyc RXN-21458
9. 24-hydroxy-3-oxocholest-4-en-26-oyl-CoA = 3-oxocholest-4,24-dien-26-oyl-CoA + H2O
   enzyme:  (EC 4.2.1)
   note: natural substrates
   ids: MetaCyc RXN-12704
10. 24-hydroxy-3-oxocholest-4-en-26-oyl-CoA = 22-oxocholest-4-en-3-one + propanoyl-CoA
   enzyme: no enzyme assigned
   note: natural substrates
   ids: MetaCyc RXN-21469
11. 22-hydroxy-3-oxochol-4-en-24-oyl-CoA = 3-oxochol-4,22-dien-24-oyl-CoA + H2O
   enzyme:  (EC 4.2.1)
   note: natural substrates
   ids: MetaCyc RXN-12708
12. 22-hydroxy-3-oxochol-4-en-24-oyl-CoA = 3,23-dioxo-23,24-bisnorchol-4-ene + acetyl-CoA
   enzyme: no enzyme assigned
   note: natural substrates
   ids: MetaCyc RXN-21472
13. 17-hydroxy-3-oxo-4-pregnane-20-carboxyl-CoA = 3-oxo-23,24-bisnorchol-4,17(20)-dien-22-oyl-CoA + H2O
   enzyme:  (EC 4.2.1)
   note: natural substrates
   ids: MetaCyc RXN-12744
14. 17-hydroxy-3-oxo-4-pregnane-20-carboxyl-CoA = androstenedione + propanoyl-CoA
   enzyme:  (EC 2.3.1)
   note: natural substrates
   ids: MetaCyc RXN-12745
15. (25R)-3-oxocholest-4-en-26-oate + ATP + coenzyme A = (25R)-3-oxocholest-4-en-26-oyl-CoA + AMP + diphosphate
   enzyme: 3-oxocholest-4-en-26-oate-CoA ligase (EC 6.2.1.42)
   note: natural substrates
   ids: MetaCyc RXN-17650
16. 3-oxochol-4-en-24-oate + ATP + coenzyme A = 3-oxochol-4-en-24-oyl-CoA + AMP + diphosphate
   enzyme:  (EC 6.2.1)
   note: natural substrates
   ids: MetaCyc RXN-21471
17. 3-oxo-23,24-bisnorchol-4-en-22-oate + ATP + coenzyme A = 3-oxo-23,24-bisnorchol-4-en-22-oyl-CoA + AMP + diphosphate
   enzyme:  (EC 6.2.1)
   note: natural substrates
   ids: MetaCyc RXN-21475
18. 25-hydroxycholest-4-en-3-one = (25R)-26-hydroxycholest-4-en-3-one
   enzyme: no enzyme assigned
   note: natural substrates
   ids: MetaCyc RXN-21457
19. (25R)-26-oxocholest-4-en-3-one + H2O + NAD+ = (25R)-3-oxocholest-4-en-26-oate + NADH + H+
   enzyme:  (EC 1.2.1)
   note: natural substrates
   ids: MetaCyc RXN-21459
20. 22-oxocholest-4-en-3-one + H2O + NAD+ = 3-oxochol-4-en-24-oate + NADH + H+
   enzyme:  (EC 1.2.1)
   note: natural substrates
   ids: MetaCyc RXN-21470
21. 3,23-dioxo-23,24-bisnorchol-4-ene + H2O + NAD+ = 3-oxo-23,24-bisnorchol-4-en-22-oate + NADH + H+
   enzyme:  (EC 1.2.1)
   note: natural substrates
   ids: MetaCyc RXN-21474
22. (25R)-3-oxocholest-4-en-26-oate = (25R)-3-oxocholest-4-en-26-oate
   enzyme: no enzyme assigned
   note: natural substrates
   ids: MetaCyc TRANS-RXN-406
Gene names in square brackets are Swiss-Prot proteins with that EC number.